Relations of Homo sapiens sarcosine in Recon X, through Pathway Commons
These relations were computed from reaction records, so a cited paper may support only one of the underlying steps.

sarcosine is produced from FAD [PMID 1123190, 10767172]; N,N-dimethylglycine [PMID 1123190, 10767172]; S-adenosyl-L-methionine [PMID 10843803, 11810299]; glycine [PMID 10843803, 11810299]; glycylsarcosine [PMID 3293467, 4778946, 6746633, 7171621].
sarcosine is used to produce (6R)-5,10-methylenetetrahydrofolate(2-) [PMID 10444331]; formaldehyde [PMID 10642506]; glycine [PMID 10444331, 10642506]; glycylsarcosine [PMID 3293467, 4778946, 6746633, 7171621]; hydrogen peroxide [PMID 10642506].
sarcosine reacts with (6S)-5,6,7,8-tetrahydrofolate(2-) [PMID 10444331]; FAD [PMID 10444331]; glycine [PMID 3293467, 4778946, 6746633, 7171621].